Candidate Homo sapiens genes, from OCR of the figure and alias matching: ACE, AR, ACE2, SRC, IGF1, MTOR, MSTN, FST, ACVR1, SMAD2, SMAD4
Candidate Mus musculus genes, from OCR of the figure and alias matching: ras, Ace, Ar, Ang3, Ang2, Ang4, Ang5, Ang6, Ace2, Src, Igf1, Mtor, Mstn, Fst, di, Smad2, Smad4

Caption: Signaling of the pharmacotherapies of sarcopenia. By targeting multiple pathways, such as myostatin (MSTN), renin‐angiotensin system (RAS), androgen receptor (AR), activated protein kinase (AMPK) signaling, potential drugs rebalance protein synthesis and degradation, reshape the endocrine system, reduce oxidative stress and promote mitochondrial function, result in beneficial effects in muscle hypertrophy. Green and red arrows demonstrate promoting and inhibiting effects, respectively. Yellow arrows indicate the pathway of side effect. The indirect impacts are illustrated with dash lines.
Paper: Advances in research on pharmacotherapy of sarcopenia. Yang Feike, et al. Aging Med (Milton). 2021 Sep;4(3):221-233. PMC8444957, F1
Pathway figure: Advances in research on pharmacotherapy of sarcopenia
